Type: protein
Organism: Homo sapiens

Targets:
1. [this protein] stabilizes F8 (indirect). PMID 32644488
2. [this protein] up-regulates the activity of AIIB/b3 integrin (complex) by binding. PMID 25297919
3. [this protein] up-regulates the activity of F8 by binding. PMID 23020315
4. [this protein] up-regulates the activity of GPIb-IX-V complex (complex) by binding. PMID 25297919

Regulator: VWF
Identifier: P04275
Protein name: von Willebrand factor